MNXR102375: 3'-Phosphoadenylylsulfate:phenol sulfotransferase

Reaction: adenosine 3',5'-bisphosphate (MNXM1103458) + Aryl sulfate (MNXM148086) = 3'-phosphoadenylyl sulfate (MNXM1104555) + phenol (MNXM320)
Not balanced or not checked.
Compounds:
- adenosine 3',5'-bisphosphate (MNXM1103458; chebi:58343), C10H11N5O10P2, charge -4, SMILES NC1=NC=NC2=C1N=CN2[C@@H]1O[C@H](COP(=O)([O-])[O-])[C@@H](OP(=O)([O-])[O-])[C@H]1O
- Aryl sulfate (MNXM148086; biggM:arso4)
- 3'-phosphoadenylyl sulfate (MNXM1104555; chebi:58339), C10H11N5O13P2S, charge -4, SMILES NC1=NC=NC2=C1N=CN2[C@@H]1O[C@H](COP(=O)([O-])OS(=O)(=O)[O-])[C@@H](OP(=O)([O-])[O-])[C@H]1O
- phenol (MNXM320; chebi:15882), C6H6O, charge 0, SMILES OC1=CC=CC=C1

The same reaction in each source database:
- BiGG PAPSPHENST (3'-Phosphoadenylylsulfate:phenol sulfotransferase): Adenosine 3',5'-bisphosphate + Aryl sulfate = 3'-Phosphoadenylyl sulfate + Phenol
